# Erbb3 (erb-b2 receptor tyrosine kinase 3)

Organism: Rattus norvegicus
Source: PhosphoSitePlus regulatory sites

Modified sites with a known effect (6):
- Y1051 phosphorylation: LLSPSSGyMPMNQSS | function: molecular association, regulation; phosphorylation | protein binding: PIK3CB (induced); PIK3R1 (induced) | note: induces phosphorylation of Akt1. | PMID 11546794
- Y1194 phosphorylation: EEDEDEEyEYMNRKR | function: molecular association, regulation; phosphorylation | protein binding: PIK3CB (induced); PIK3R1 (induced) | note: induces phosphorylation of Akt1. | PMID 11546794
- Y1219 phosphorylation: GSLEELGyEYMDVGS | function: molecular association, regulation; phosphorylation | protein binding: PIK3CB (induced); PIK3R1 (induced) | note: induces phosphorylation of Akt1. | PMID 11546794
- Y1257 phosphorylation: GTTPDEDyEYMNRRR | function: molecular association, regulation; phosphorylation | protein binding: PIK3CB (induced); PIK3R1 (induced) | note: induces phosphorylation of Akt1. | PMID 11546794
- Y1273 phosphorylation: AGGAGGDyAAMGACP | function: molecular association, regulation; phosphorylation | protein binding: PIK3CB (induced); PIK3R1 (induced) | note: induces phosphorylation of Akt1. | PMID 11546794
- Y1286 phosphorylation: CPAAEQGyEEMRAFQ | function: molecular association, regulation; phosphorylation | protein binding: PIK3CB (induced); PIK3R1 (induced) | note: induces phosphorylation of Akt1. | PMID 11546794

Protein type: EC 2.7.10.1; KINASE; Kinase, protein; Membrane protein, integral; Oncoprotein; Protein kinase, TK; Protein kinase, tyrosine (receptor)
UniProt: Q62799
